Relations of Homo sapiens 1-alkyl-2-acetyl-sn-glycerol in Recon X, through Pathway Commons
The pairs below are inferred automatically from reactions and complexes. Any citations are for those, not for the pair itself.

1-alkyl-2-acetyl-sn-glycerol is produced from 1-alkyl-2-acetyl-sn-glycerol 3-phosphate(2-) [PMID 8786821].
1-alkyl-2-acetyl-sn-glycerol is used to produce 1-alkyl-2-acetyl-sn-glycerol 3-phosphate(2-) [PMID 8786821].
1-alkyl-2-acetyl-sn-glycerol reacts with hydrogenphosphate [PMID 8786821].